Tricarboxylic acid cycle in Dechloromonas aromatica (strain RCB)

Class: Carbohydrate metabolism

Sub-pathway: succinate from succinyl-CoA (ligase route)
Step 1 of 1: Succinate--CoA ligase [ADP-forming] subunit beta, gene sucC (Daro_3364), UniProt Q47AN8, EC 6.2.1.5
  succinyl-CoA + ADP + phosphate => succinate + ATP + CoA [RHEA:17661]
  succinyl-CoA + GDP + phosphate => GTP + succinate + CoA [RHEA:22120]
  Cofactors: Mg(2+)
  Function: Succinyl-CoA synthetase functions in the citric acid cycle (TCA), coupling the hydrolysis of succinyl-CoA to the synthesis of either ATP or GTP and thus represents the only step of substrate-level phosphorylation in the TCA. The beta subunit provides nucleotide specificity of the enzyme and binds the substrate succinate, while the binding sites for coenzyme A and phosphate are found in the alpha subunit.
  Evidence for the pathway: by sequence model
